# sarcosine oxidase delta subunit (soxD, PA5417)

Organism: Pseudomonas aeruginosa PAO1
Location: Cytoplasmic
General function: sarcosine catabolic process, tetrahydrofolate metabolic process, sarcosine catabolic process
Specific function: sarcosine oxidase activity

## Reactions
sarcosine + oxygen + H2O => hydrogen peroxide + formaldehyde + glycine

## Gene Ontology
Function: sarcosine oxidase activity
Process: sarcosine catabolic process; tetrahydrofolate metabolic process; sarcosine catabolic process